# BGLF5+UBB
Organism: Homo sapiens
Identifier: complex of P03217_P0CG47

Regulation collected from pathway and interaction resources:
1. ADRM1+PSMA1+PSMA2+PSMA3+PSMA4+PSMA5+PSMA6+PSMA7+PSMB1+PSMB2+PSMB3+PSMB4+PSMB5+PSMB6+PSMB7+PSMC1+PSMC2+PSMC3+PSMC4+PSMC5+PSMC6+PSMD1+PSMD11+PSMD12+PSMD13+PSMD14+PSMD2+PSMD3+PSMD4+PSMD6+PSMD7+PSMD8+SEM1 complex inhibits BGLF5+UBB [SIGNOR; PMID 15571818]